RANBPM-Muskelin-TWA1-HSMpp8 complex

Organism: Homo sapiens

Subunits
Glucose-induced degradation protein 8 homolog (GID8, UniProt Q9NWU2)
Muskelin (MKLN1, UniProt Q9UL63). Acts as a mediator of cell spreading and cytoskeletal responses to the extracellular matrix component THBS1.
M-phase phosphoprotein 8 (MPHOSPH8, UniProt Q99549). Involved in transcriptional regulation. Specifically recognizes and binds methylated 'Lys-9' of histone H3 (H3K9me) and promotes DNA methylation by recruiting DNMT3A to target CpG sites; these can be situated within the coding region of the gene. Mediates down-regulation of CDH1 expression.
Ran-binding protein 9 (RANBP9, UniProt Q96S59). May act as an adapter protein to couple membrane receptors to intracellular signaling pathways. May be involved in signaling of ITGB2/LFA-1 and other integrins. Enhances HGF-MET signaling by recruiting Sos and activating the Ras pathway. Involved in activation of androgen and glucocorticoid receptor in the presence of their cognate hormones. Stabilizes TP73 isoform Alpha, probably by inhibiting its ubiquitination, and increases its proapoptotic activity. Inhibits the kinase activity of DYRK1A and DYRK1B. Inhibits FMR1 binding to RNA